# Biofilm PGA synthesis protein PgaD (pgaD, b1021, UniProt P69432)

Organism: Escherichia coli K-12 MG1655
General function: cell adhesion involved in biofilm formation
Specific function: Required for the synthesis of poly-beta-1,6-N-acetyl-D-glucosamine (PGA), a biofilm adhesin polysaccharide. May assist the glycosyltransferase PgaC in the polymerization of PGA.

## Gene Ontology
Function: cell adhesion involved in biofilm formation; integral component of membrane; plasma membrane